Organism: Homo sapiens
Source: Almen2009, classes

Members (9):
SLC12A1, SLC12A2, SLC12A3, SLC12A4, SLC12A5, SLC12A6, SLC12A7, SLC12A8, SLC12A9

Category: APC;SLC;SLC12